Network: HIV Vpu/Vif/Vpr to cGAS-STING signaling pathway
KEGG network element N00440, Homo sapiens
Type: Pathogen

Definition
(Vpu,Vif,Vpr) -| IRF3

Steps
Step 1: (Vpu,Vif,Vpr) (vpu, vif, vpr) inhibits IRF3.

Perturbants
* K22890 (Vpu)  vpu; HIV-1 protein Vpu
* K22892 (Vif)  vif; HIV-1 virion infectivity factor
* K22202 (Vpr)  vpr; HIV-1 virus protein R

Genes
* IRF3; interferon regulatory factor 3 (GeneID 3661)

Network maps
* CGAS-STING signaling (nt06520)
* Human immunodeficiency virus 1 (HIV-1) (nt06161)

Pathways
* Human immunodeficiency virus 1 infection (hsa05170)

Diseases
* HIV infection (H01563)

References
* Altfeld M and Gale M Jr. Innate immunity against HIV-1 infection. Nat Immunol 16:554-62 (2015) doi:10.1038/ni.3157
* Park SY et al. HIV-1 Vpu accessory protein induces caspase-mediated cleavage of IRF3 transcription factor. J Biol Chem 289:35102-10 (2014) doi:10.1074/jbc.M114.597062
* Doehle BP et al. Vpu mediates depletion of interferon regulatory factor 3 during HIV infection by a lysosome-dependent mechanism. J Virol 86:8367-74 (2012) doi:10.1128/JVI.00423-12
* Okumura A et al. HIV-1 accessory proteins VPR and Vif modulate antiviral response by targeting IRF-3 for degradation. Virology 373:85-97 (2008) doi:10.1016/j.virol.2007.10.042
